Non-Coding RNAs in Sepsis-Associated Acute Kidney Injury
Non-Coding RNAs in Sepsis-Associated Acute Kidney Injury. Yanna Chen, et al. Front Physiol. 2022;13:830924. PMC9024145, F3

ncRNAs (mainly miRNAs, lncRNAs, circRNAs) participate in the NF-κB pathway in SA-AKI. NF-κB is a vital transcription factor in the cytoplasm in an inactive state, composed of the dimeric p50/p65 and another inhibitory subunit IκB. When IκB is catalyzed by IκB kinase, it undergoes phosphorylation and degradation, causing NF-κB to rapidly activate, while the activated NF-κB enters the nucleus and binds to numerous gene promoters, regulating various pathological processes. ncRNAs are involved in the pathological process of SA-AKI by regulating the NF-κB signaling pathway.

Possible Homo sapiens genes, matched automatically to the figure's text: CXCL12, TUG1, UBL4A, BNIP3L, HOXA-AS2, CXCR4, CASC2, SNHG5, TLR4, PRKCI, PVT1
Possible Mus musculus genes, matched automatically to the figure's text: Cxcl12, Tug1, Ubl4a, Bnip3l, Hoxaas2, Cxcr4, Snhg5, Prkci, Pvt1
